S-adenosylmethioninamine biosynthesis in Buchnera aphidicola subsp. Acyrthosiphon pisum (strain APS) (Acyrthosiphon pisum symbiotic bacterium)

Class: Amine and polyamine biosynthesis

Sub-pathway: S-adenosylmethioninamine from S-adenosyl-L-methionine
Step 1 of 1: S-adenosylmethionine decarboxylase proenzyme, gene speD (BU208), UniProt P57304, EC 4.1.1.50
  S-adenosyl-L-methionine + H(+) = S-adenosyl 3-(methylsulfanyl)propylamine + CO2 [RHEA:15981]
  Cofactors: pyruvate
  Evidence for the pathway: by sequence model
